Candidate Homo sapiens genes, from OCR of the figure and alias matching: EGF, MERTK, RET, ALK, EGFR, RHO, EPHB2, ITCH, PDK1, HIF1A, AJUBA, LATS1, LATS2, ERBB4, NANOG, IRS2, IRS1, SOX2, GLS, STAT3
Candidate Mus musculus genes, from OCR of the figure and alias matching: Egf, Mertk, Ret, Alk, Egfr, Fgfr3, ras, Rho, Ephb2, Apk, Itch, Pdk1, Hif1a, Ajuba, Lats1, Lats2, Erbb4, Nanog, Irs2, Irs1, Sox2, Gls, Ang2, Stat3

Caption: The network of known interactions between RTKs and the Hippo pathway. RTKs can directly phosphorylate, indirectly regulate, and colocalize in the nucleus with YAP/TAZ. YAP/TAZ can affect RTKs by changing the expression level of these receptors or through activation of their target genes. The interplay between Hippo and RTKs has been linked to various cancer types.
Paper: Hippo Signaling Pathway as a Central Mediator of Receptors Tyrosine Kinases (RTKs) in Tumorigenesis. Taha Azad, et al. Cancers (Basel). 2020 Aug;12(8):2042. PMC7463967, F4
Pathway figure: Network of known interactions between RTKs and the Hippo pathway
